chrysoeriol biosynthesis

Organisms with evidence: Glycine max
Source: PlantCyc 17.0

Reaction steps:
1. S-adenosyl-L-methionine + luteolin => H+ + S-adenosyl-L-homocysteine + chrysoeriol (EC 2.1.1.42; RXN-12616)
   enzyme: luteolin 3'-O-methyltransferase [Oryza sativa], encoded by ROMT-9 (Os08g0157500); evidence: PMID 8651913, 16412485, 26082402, 17943312. Note: The ROMT-9 gene of rice was the second rice O-methyltransferase (OMT)-encoding gene to be characterized, after the NOMT gene, which encodes EC 2.1.1.232, naringenin 7-O-methyltransferase and participates in sakuranetin biosynthesis. The ROMT-9 gene was one of 19 genes containing a class 2 OMT domain found in the rice genome. It has the same binding site as EC 2.1.1.68, caffeate O-methyltransferase from Medicago sativa except for one amino-acid difference, an L-valine instead of an L-isoleucine. The gene was expressed in root, stem and leaf tissue. The gene was amplified from cDNA with a His6 tag and expressed in Escherichia coli, and the recombinant protein was purified to near homogeneity. Incubation of the purified protein with several substrates showed that it methylated 3'-hydroxylated flavonoids, including the flavanols (-)-catechin, myricetin and (+)-taxifolin, the flavanone (2S)-eriodictyol, and the flavones quercetin and luteolin, but not on flavonoids that lacked a 3'-OH group. Analysis of the products confirmed that they were methylated on the 3'-OH group. Kinetic analysis determined that the enzyme prefers flavonol or flavone to flavanone substrates. The enzyme was also unable to act on tamarixetin, (a quercetin derivative with a 4' methoxy group), but could act on rhamnetin (a quercetin derivative with a 7-methoxy group). In that study it was reported that the enzyme could transfer only one methyl group to myricetin (which also contains a 5'-OH group) and could not produce further methylation in other positions ad thus the enzyme was defined as a flavonoid 3'-O-methyltransferase. A subsequent study determined that ROMT-9 participates in tricin biosynthesis in rice. A rice T-DNA insertion mutant for ROMT-9 showed 46% reduction in tricin accumulation compared with the wild-type, while luteolin and selgin were increased by 6 and 9.5 times, respectively. Interestingly, incubation of the purified methyltransferase with selgin resulted in its conversion to tricin, suggesting that ROMT-9 also has 5'-hydroxylase activity, contradictory to the previous report. However, it is possible that other methyltransferases are responsible for the 5'-hydroxylation reaction, as both ROMT-15 and -ROMT-17were reported to hydroxylate myricetin and tricetin on both the 3' and the 5' hydroxyl groups. EC 2.1.1.267, flavonoid 3′,5′-methyltransferase
   enzyme: luteolin 3'-O-methyltransferase [Oryza sativa], encoded by ROMT-15; evidence: PMID 16412485, 17943312. Note: The ROMT-15 gene was one of 19 genes an O-methyltransferase (OMT) domain found in the rice genome. It was one of only two class I OMTs, which resemble EC 2.1.1.104, caffeoyl-CoA O-methyltransferase. Real-time PCR showed that the gene was expressed in stem and roots more than in other tissues. The gene was later cloned with as a glutathione S-transferase (GST) tag and expressed in Escherichia coli, and the recombinant protein was purified. Assays with potential substrates showed that the enzyme was active with both trans-caffeoyl-CoA and flavonoids. had the highest activity with 7,8-dihydroxyflavone, followed by myricetin, trans-caffeoyl-CoA, luteolin, tricetin, and 5-hydroxyferulate. The enzyme could not utilize the flavanones (2S)-naringenin, (+)-taxifolin and (2S)-eriodictyol, the flavone apigenin, and the flavonol kaempferol, suggesting that 2,3-double bond and hydroxyl groups at positions 3' and 4' are both required for catalytic activity. When acting on most flavonoids, the enzyme catalyzed a 3'-hydroxylation. However, after acting on tricetin and on myricetin, forming selgin and laricitrin, respectively, the enzyme catalyzed the 5'-hydroxylation of the prduct, forming tricin and syringetin, respectively. This activity is known as EC 2.1.1.175, tricin synthase. Unlike the wheat enzyme EC 2.1.1.169, tricetin 3′,4′,5′-O-trimethyltransferase, the enzyme did not catalyze a third hydroxylation reaction on tricin. The activity of the enzyme is metal-dependent, and Mg2+ is the best cation for catalytic activity, followed by Co2+ and Mn2+.
   enzyme: luteolin 3'-O-methyltransferase [Ocimum basilicum], encoded by PFOMT-1; evidence: PMID 23747095. Note: PFOMT-1 is a promiscuous class 2 O-methyltransferase enzyme that can act on numerous flavonoids in vitro. Its transcript accumulates to high levels in trichomes of basil so it may participate in the biosynthesis of hydroxy- and methoxy-flavones, such as nevadensin found in these specialized cells. However, the activity of PFOMT-1 against pilosin, the putative nevadensin precursor cannot be verified experimentally because this compound is not commercially available. PFOMT-1 was originally tested against luteolin (100% activity), a potentially naturally occuring substrate, and it did show 3'-O-methyltransferase activity against this substrate as well as others, including luteolin 7-O-glucoside (57.3% activity), and quercetin (10.1% activity). Subsequent analyses demonstrated that it can also act on a 6-OH group (e.g. scutellarein (65.9% activity)) or a 5-OH group (e.g. ladanein (10.5% activity)). It can also methylate phenylpropanoids, such as caffeate (78.0% activity). But, it showed its highest activity with 7,8,4'-trihydroxyflavone (222.2% activity) and it methylated its 8-OH group. These analyses suggest that pilosin could be a substrate for this enzyme in trichomes where PFOMT-1 could produce nevadensin. Cirsiliol is another potential biologically relevant substrate, however, this seems less likely given the lower activity of PFOMT-1 (64.5% activity) with this compound.
   enzyme: luteolin 3'-O-methyltransferase [Chrysosplenium americanum], encoded by OMT2; evidence: PMID 9514654. Note: The cDNA encoding a 3'-O-methyltransferase (OMT1) which was able to methylate both flavonoids and phenylpropanoids has been identified through screening a cDNA library generated from shoot tips of Chrysosplenium americanum. The cDNA was heterologously expressed in Escherichia coli and partially purified. Biochemical analysis of the 3'-O-methyltransferase showed the capability of OMT2 to methylate phenylpropanoids such as 5-hydroxyferulate (100% relative activity) and trans-caffeate (41.5%) to yield sinapate and ferulate, respectively. In addition, the flavonol quercetin (26.1%) was O-methylated to isorhamnetin. Finally, providing the flavone luteolin (30.8%) as substrate resulted in the formation of chrysoeriol. OMT2 was very similar to another methyltransferase (OMT1) isolated from Chrysosplenium americanum. The two 3'-O-methyltransferases differed in only 3 amino acid residues. However, the catalytic properties of the two OMT's were rather different with OMT1 being twice as efficient with flavonols as OMT2 which indicates a possible interaction of one or more of those amino acids with the catalytic domain hence modifying the overall reaction rate. Although OMT2 catalyzed phenylpropanoids to a higher degree than OMT1 the Km and turnover values indicate a preference for flavonoids over phenylpropanoids.
   enzyme: luteolin O-methyltransferase [Arabidopsis thaliana], encoded by AT4G26220; evidence: PMID 23416302, 23644174. Note: The CCoAOMT7 (AT4G26220) gene of Arabidopsis thaliana col belongs to a group of Mg2+-dependent low molecular weight (23–27 kDa) methyltransferases with a preference for caffeoyl coenzyme A esters known as CCoAOMTs. The gene was cloned and functionally expressed in Escherichia coli, and the recombinant protein was purified to homogeneity. The purified protein was able to methylate trans-caffeoyl-CoA as expected, but was much more active with luteolin (3-fold) and quercetin (2-fold). The enzyme was also active with the flavanone (2S)-eriodictyol (at half the activity with trans-caffeoyl-CoA). Rather unusally, the enzyme could methylate this substrate at either the 3' or 4' positions,forming homoeriodictyol and (2S)-hesperetin, respectively. The was used as part of an engineered pathway for the production of scopoletin. The recombinant E. coli strain was able to produce 6.6 mg/L scopoletin in 60 h when 1 mM trans-caffeate was fed, indicating that the enzyme is functional in vivo and can utilize the Escherichia coli endogenous S-adenosyl-L-methionine as the methyl donor.
   enzyme: luteolin 3'-O-methyltransferase [Arabidopsis thaliana], encoded by AT4G26220; evidence: PMID 23416302, 23644174. Note: The CCoAOMT7 (AT4G26220) gene of Arabidopsis thaliana col belongs to a group of Mg2+-dependent low molecular weight (23–27 kDa) methyltransferases with a preference for caffeoyl coenzyme A esters known as CCoAOMTs. The gene was cloned and functionally expressed in Escherichia coli, and the recombinant protein was purified to homogeneity. The purified protein was able to methylate trans-caffeoyl-CoA as expected, but was much more active with luteolin (3-fold) and quercetin (2-fold). The enzyme was also active with the flavanone (2S)-eriodictyol (at half the activity with trans-caffeoyl-CoA). Rather unusally, the enzyme could methylate this substrate at either the 3' or 4' positions,forming homoeriodictyol and (2S)-hesperetin, respectively. The was used as part of an engineered pathway for the production of scopoletin. The recombinant E. coli strain was able to produce 6.6 mg/L scopoletin in 60 h when 1 mM trans-caffeate was fed, indicating that the enzyme is functional in vivo and can utilize the Escherichia coli endogenous S-adenosyl-L-methionine as the methyl donor.
   enzyme: luteolin 3'-O-methyltransferase [Chrysosplenium americanum], encoded by OMT1; evidence: PMID 9514654. Note: The cDNA encoding a 3'-O-methyltransferase (OMT1) which was able to methylate both flavonoids and phenylpropanoids has been identified through screening a cDNA library generated from shoot tips of Chrysosplenium americanum. The cDNA was heterologously expressed in Escherichia coli and partially purified. Biochemical analysis of the 3'-O-methyltransferase showed the capability of OMT1 to methylate phenylpropanoids such as 5-hydroxyferulate (100% relative activity) and trans-caffeate (51.9%) to yield sinapate and ferulate, respectively. In addition, the flavonol quercetin (68.7%) was O-methylated to isorhamnetin. Finally, providing the flavone luteolin (90.8%) as substrate resulted in the formation of chrysoeriol. OMT1 was very similar to another methyltransferase (OMT2) isolated from Chrysosplenium americanum. The two 3'-O-methyltransferases differed in only 3 amino acid residues. However, the catalytic properties of the two OMT's were rather different with OMT1 being twice as efficient with flavonols as OMT2 which indicates a possible interaction of one or more of those amino acids with the catalytic domain hence modifying the overall reaction rate.
   enzyme: luteolin 3'-O-methyltransferase [Glycine max], encoded by SOMT-9; evidence: PMID 16777424. Note: The cDNA encoding a flavonol 3;-O-methyltransferase (SOMT-9) was identified screening the TIGR soybean gene index and recombinantly expressed in Escherichia coli. The purified heterologous enzyme position-specifically methylated the 3'-position (B-ring) of quercetin forming isorhamnetin and also accepted luteolin with 98% relative activity yielding chrysoeriol. The O-methyltransferase (OMT) belongs to a new group of OMT's which is between class I and II regarding their molecular weight and prefers and turns over flavonoids more efficiently. The comparison with other OMT's shows that SOMT-9 maintains conserved divalent ion and co-substrate binding sites but has divergent substrate binding sites.

Genes (7): ROMT-9, ROMT-15, PFOMT-1, OMT2, AT4G26220, OMT1, SOMT-9

Identifier: PWY-6232
Pathway class: Flavonoid Biosynthesis
Expected taxonomic range: Viridiplantae
References: PMID 16777424, 16137727, 11130659, 16450301, 16667231

Summary:
Flavonoids are a highly diverse class of plant secondary metabolites (with over 9000 compounds identified so far [PMID 16137727]) synthesized by the phenylpropanoid pathway. They exhibit a wide range of biological functions in higher plants. They are involved in UV protection, flower coloration, and antimicrobial defense [PMID 11130659]. They also exhibit antioxidant and anticancer properties [PMID 12224601, 18645020]. Chrysoeriol is a flavonoid with antioxidant and anti-inflammatory properties [PMID 16450301]. Chrysoeriol has also been shown to function as a signal molecule and induce the transcription of nodulation (nod) genes in Rhizobium meliloti [PMID 16667231].
